A lipid-related gene of Homo sapiens (LIPID MAPS Proteome Database).

Similarity: Contains START domain.
GO function: lipid binding (IEA)
GO process: cholesterol metabolic process (IEA)
Domains: START-like domain; START_lipid-bd_dom

The entry described above is PCTP, phosphatidylcholine transfer protein (Homo sapiens).